Organism: Bacillus pumilus SAFR-032
Source: RegPrecise 3
Regulator type: Transcription factor
Regulation mode: repressor
Size: 1 genes in 1 operons
Method: comparative genomics reconstruction; positions are relative to the first gene's start codon

Regulated operons:
- qodI. Site: TTATATCAATTGGTCTAT at -56 (score 5.2). Genes: qodI (BPUM_0236): Quercetin 2,3-dioxygenase.

Regulon: QdoR regulon
Biological process: Multidrug resistance
Effector: Quercetin; Fisetin; Tamarixetin; Galangin
Regulator family: TetR
Regulator locus tag: BPUM_0235
Regulog: QdoR - Bacillales
